Probucol
Caenorhabditis elegans, Comparative Toxicogenomics Database, MeSH D011341

Interactions in context:
- Probucol inhibits the reaction [PDR-1 protein affects the susceptibility to Rotenone] (PMID 16239214)
